Organism: Homo sapiens
Source: PhosphoSitePlus regulatory sites

Modified sites with a known effect (4):
- S46 phosphorylation: RGRAKSRsLSASPAL | function: phosphorylation; enzymatic activity, induced | process: carcinogenesis, induced | note: primes for phosphorylation at S64 | PMID 34133937
- S48 phosphorylation: RAKSRSLsASPALGS | function: enzymatic activity, induced | PMID 37659078
- S50 phosphorylation: KSRSLSAsPALGSTK | function: enzymatic activity, induced | PMID 37659078
- S64 phosphorylation: KEFRRTRsLHGPCPV | function: enzymatic activity, induced | process: carcinogenesis, induced | PMID 34133937

Protein: NADK (NAD kinase)
Protein type: Cofactor and Vitamin Metabolism - nicotinate and nicotinamide; EC 2.7.1.23; Kinase, other
UniProt: O95544
